Regulon: RME1 regulon (part 3 of 3)
Species: Candida albicans SC5314
Database: YEASTRACT+
Systematic name: C1_07330W_A
Product: Rme1p
Targets: 5069 genes: 0 with DNA binding evidence, 5069 with expression evidence, 0 with both
Sign: positive means that the factor raises the gene's expression

C7_04240C_A, C7_04280C_A, SYF2, C7_04310C_A, C7_04340C_A, CAF16, CAN1, CAN2, CAP1, CAP4, CAR2, CAS1, CAT1, CAT2, CCN1, CCP1, CDA2, CDC34, CDC37, CDC39, CDC48, CDC53, CDC55, CDC68, CDH1,
CDR1, CDR11, CDR2, CDR4, CEK1, CGR1, CHC1, CHK1, CHO1, CHS5, CHS7, CHS8, CHT4, CIRT4B, CLN3, CMK1, CMK2, CNT, COF1, COI1, COQ4, COQ5, COQ6, COX13, COX8,
COX9, CPA1, CPA2, CPH2, CPP1, CPR3, CPR6, CPY1, CRC1, CRG1, CRH11, CRL1, CRM1, CRN1, CRP1, CRZ2, CR_00010C_A, CR_00040C_A, CR_00090C_A, CR_00110W_A, CR_00220W_A, CR_00290W_A, CR_00310C_A, CR_00420W_A, CR_00530W_A,
CR_00570W_A, CR_00600C_A, CR_00690C_A, CR_00750C_A, CR_00880W_A, CAB3, PRP40, CR_01090W_A, TAF10, CR_01130W_A, CR_01180W_A, CR_01260W_A, CR_01280C_A, CR_01320C_A, CR_01340W_A, CR_01350C_A, CR_01440C_A, CR_01560W_A, CR_01630C_A, CR_01720W_A, CR_01770C_A, CR_01810C_A, BIO3, CR_02060W_A, CR_02120C_A,
CR_02260C_A, CR_02410W_A, CR_02510W_A, CR_02570C_A, CR_02670C_A, CR_02690W_A, CR_02780W_A, CR_02880W_A, CR_02940C_A, CR_02960W_A, CR_03000C_A, CR_03120W_A, CR_03130W_A, CR_03220C_A, CR_03230W_A, CR_03260W_A, VHT1, CR_03300C_A, CR_03330W_A, CR_03440W_A, CR_03470W_A, CR_03520C_A, CR_03530W_A, CR_03580C_A, CR_03590C_A,
CR_03620C_A, CR_03690W_A, CR_03730C_A, CR_03780C_A, CR_03860C_A, CR_03930C_A, ARP5, CR_04410W_A, CR_04460C_A, CR_04490C_A, CR_04560C_A, INO80, CR_04730W_A, CR_04760C_A, CR_04770C_A, CR_04820W_A, CR_04850C_A, CR_04860C_A, CR_04880W_A, CR_04920W_A, CR_04970C_A, CR_04980C_A, CIS305, CR_05140W_A, CIS304,
CR_05200C_A, CR_05210W_A, CR_05440W_A, CR_05460W_A, CR_05480W_A, CR_05500C_A, CR_05560W_A, CR_05710C_A, CR_05750W_A, CR_05860W_A, CR_05980W_A, CR_06010W_A, CR_06020W_A, CR_06030C_A, CR_06070W_A, CR_06090W_A, CR_06140W_A, CR_06170W_A, CR_06230W_A, CR_06250W_A, CR_06270W_A, CR_06290C_A, CR_06310W_A, CR_06320C_A, HRD1,
CR_06550C_A, YBH3, CR_06620W_A, CR_06690C_A, CR_06770C_A, CR_06820W_A, CR_06870C_A, CR_07110C_A, CR_07160C_A, CR_07190W_A, CR_07250C_A, CR_07260C_A, CR_07480W_A, CR_07570W_A, CR_07640C_A, CR_07700W_A, CR_07780W_A, CR_07830C_A, CR_07840C_A, CR_07920W_A, CR_08000C_A, CR_08040W_A, CR_08050C_A, CR_08200C_A, CR_08260C_A,
CR_08270W_A, CR_08300C_A, CR_08470W_A, CR_08550W_A, CR_08610W_A, CR_08650C_A, CR_08670C_A, CR_08830W_A, CR_08880C_A, CR_08920W_A, SLP3, CR_09010C_A, CR_09040W_A, CR_09070C_A, CR_09090C_A, CR_09100C_A, CR_09140C_A, CR_09150W_A, CR_09190C_A, CR_09310W_A, CR_09330C_A, UBC7, CR_09410W_A, CR_09460C_A, CR_09500C_A,
CR_09580C_A, CR_09590W_A, CR_09610C_A, CR_09670C_A, CR_09700W_A, CR_09750C_A, CR_09940W_A, CR_10020C_A, CR_10230W_A, CR_10280W_A, CR_10420W_A, BPL1, CSM1, CR_10800C_A, CSC25, CSH1, CSP1, CSP37, CST5, CTA1, CTA2, CTA26, CTA3, CTA7, CTF1,
CTM1, CTN1, CTN3, CUE5, CUP5, CUP9, CWH41, CWH8, CYB2, CYK3, CYP1, CYP5, CYR1, CYT2, DAC1, DAG7, DAK2, DAL4, DAL7, DAL8, DAO1, DCP2, DCW1, DDI1, DDR48,
DHH1, DIE2, DLD2, DNM1, DOA1, DOA4, DOS2, DOT5, DPM1, DPP1, DQD1, DSE1, DSL1, DUG3, DUR3, DUR7, EAF3, EAF7, EAP1, EBP7, ECI1, ECM15, ECM21, ECM22, ECM29,
ECM38, ECM4, ECM42, ECM7, EFG1, EHD3, ENA2, END3, ENG1, ENO1, ENT3, ERG20, ERG26, ERV1, ESA1, ETR1, EXO70, EXO84, FAA2, FAA2-1, FAA2-3, FAA21, FAA4, FAB1, FAD1,
FAS1, FAS2, FBA1, FBP1, FCR1, FCR3, FCY24, FDH1, FDH3, FGR14, FGR17, FGR22, FGR27, FGR34, FGR38, FGR42, FGR47, FGR50, FIG1, FLC1, FMO1, FMP45, FOX2, FOX3, FRE3,
FRE9, FRP1, FRP3, FRP5, FRP6, FTH1, FUM11, FUM12, FUN31, FUR4, GAC2, GAD1, GAL1, GAL10, GAL4, GAL7, GAP4, GAP5, GAT1, GCA2, GCV1, GCY1, GDB1, GDH2, GGA2,
GIR2, GLC3, GLK1, GLK4, GLN1, GLO1, GLO2, GLR1, GLX3, GND1, GOR1, GPD1, GPH1, GPI2, GPI7, GPM1, GPM2, GPT1, GRE2, GRE3, GRP1, GRP2, GRR1, GSG1, GSH2,
GSL1, GSL2, GST2, GST3, GSY1, GTR1, GTT11, GTT12, GVP36, GYP2, GYP7, GYP8, HAC1, HAL21, HAL22, HAL9, HAP3, HAP41, HAP42, HBR2, HEM13, HEM15, HEX3, HGT12, HGT14,
HGT16, HGT18, HGT3, HGT5, HGT7, HGT8, HGT9, HHT1, HIS1, HIS5, HMS1, HMX1, BIO5, HNM4, HNT1, HOG1, HOL2, HOL4, HOM6, HOS3, HPA2, HPD1, HRK1, HRQ2, HRT1,
HRT2, HSE1, HSM3, HSP104, HSP12, HSP21, HSP30, HSP70, HSP78, HST2, HXK2, HXT5, HYU1, IDH1, IDP1, IFA14, IFA21, IFA4, IFD3, IFE2, IFF11, IFF4, IFF6, IFF8, IFG3,
IFH1, IFR2, IFU5, ILV5, IME2, IML2, INO4, IPP1, IRE1, ISN1, IST1, IST2, ISU1, ITR1, JAB1, JEM1, KAP120, KEM1, KIC1, KIS2, KNS1, KOG1, KRE1, KRE6, KSP1,
KTR4, LAP3, LAP4, LAP41, LEM3, LEU2, LEU4, LEU42, LIP4, LIP5, LIP7, LIP8, LKH1, LPG20, LRO1, LSC1, LSP1, LTP1, LYP1, LYS12, LYS144, LYS22, LYS9, MAF1, MAK32,
MAL2, MAM33, MBF1, MCA1, MCR1, MDH1, MDH1-1, MDH1-3, MDS3, MED10, MED7, MEP1, MET10, MET14, MET15, MET18, MET3, MET4, MET6, MID1, MIG1, MIM1, MIT1, MLS1, MMD1,
MNN1, MNN22, MNN26, MNN4, MNR2, MNT1, MNT2, MODF, MOH1, MP65, MPT5, MRF1, MRV1, MRV2, MRV8, MSH2, MSN4, MSO1, MTLALPHA2, MUM2, MVB12, MXR1, MYO5, NAG4, NAG6,
NAT2, NBP2, NCR1, NDE1, NHX1, NIF3, NIT2, NIT3, NOT4, NPL4, NPR1, NPR2, NRG1, NSP1, NTF2, NTH1, NUP, OBPA, OBPALPHA, OCA1, OCA6, OFR1, OLE1, OPI1, OPT1,
OPT3, OPT7, ORC4, ORF298, OSM1, OSM2, OXR1, OYE22, OYE32, PAD1, PAN1, PCD1, PCL1, PCL5, PCL7, PDC11, PDE1, PDI1, PDK2, PDR16, PDX3, PEP1, PEP3, PET100, PEX1,
PEX11, PEX12, PEX13, PEX14, PEX17, PEX19, PEX2, PEX22, PEX5, PEX6, PEX7, PEX8, PFK1, PFK2, PFK26, PGA1, PGA11, PGA13, PGA17, PGA30, PGA33, PGA41, PGA44, PGA49, PGA52,
PGA53, PGA55, PGA59, PGA60, PGA62, PGA7, PGI1, PGK1, PGM2, PHB1, PHB2, PHHB, PHM5, PHO114, PHO15, PHO8, PHO84, PHO85, PHO86, PHO91, PHR3, PIL1, PIR1, PKH2, PLB4.5,
PLC1, PLC2, PMM1, PNC1, PNG2, PNP1, POR1, POS5, POT1, POT1-2, POX1-3, PPR1, PPT2, PPZ1, PR26, PRA1, PRB1, PRC2, PRC3, PRD1, PRE10, PRE2, PRE3, PRE5, PRE6,
PRE8, PRE9, PRM9, PRN4, PRP13, PRR2, PRX1, PSA2, PSD2, PSP1, PST1, PST2, PST3, PTC1, PTC4, PTC5, PTC6, PTP2, PTP3, PTR3, PUP1, PUP2, PUP3, PUT4, PXA2,
PXP2, PYC2, QDR1, RAD16, RAD2, RAD6, RAD7, RAD9, RAM2, RAV2, RBE1, RBK1, RBP1, RBR2, RBT5, RBT7, RCK2, RCT1, RER2, REV3, RFA1, RGD3, RHD1, RHD3, RHR2,
RIB1, RIB4, RIB5, RIM101, RIM11, RIM15, RIM20, RIM9, RME1, RNR22, ROA1, ROB1, ROD1, ROT2, RPN1, RPN10, RPN2, RPN3, RPN4, RPN5, RPN6, RPN8, RPP1, RPS27A, RPT1,
RPT2, RPT4, RPT5, RPT6, RRD1, RRNS, RSN1, RSP5, RTA2, RTA3, RTA4, RTF1, RTS1, RVS161, RVS162, RVS167, RXT3, SAC1, SAC6, SAL6, SAM51, SAP1, SAP3, SAP7, SAP8,
SAP9, SAP99, SBA1, SCL1, SCP1, SCT1, SCT2, SDS24, SEC14, SEC18, SEC2, SEC20, SEC26, SEC34, SEC5, SEC9, SEN15, SET3, SGT2, SHE9, SHP1, SHY1, SIN3, SIP5, SIS1,
SIT4, SKI2, SKI3, SKI8, SKN1, SKN2, SKP1, SLA1, SLA2, SLC1, KER1, SMP2, SNF1, SNF4, SNF7, SNL1, SNQ2, SNX4, SOD2, SOK1, SOL1, SOL3, SOU1, SPA2, SPO11,
SPO72, SPR28, SPS20, SPT10, SPT3, SRB8, SRB9, SRO77, SRP101, SRV2, SSD1, SSR1, SST2, SSU1, STE2, STF2, STI1, STP1, STP4, STT4, STV1, SUA72, SUI1, SUL2, SYN8,
TAC1, TAF4, TAL1, TCO89, TDH3, TEA1, TEF2, TEF4, TES15, TFB3, TFC4, TFP1, TFS1, THI13, THI4, THI6, TIP120, TIP20, TIP41, TKL1, TLG2, TLO1, TLO11, TLO13, TLO5,
TLO7, TLO8, TOA2, TOM1, TOR1, TPD3, TPI1, TPK2, TPO2, TPO3, TPS1, TPS2, TPS3, TRP99, TRX1, TRX2, TRY5, TRY6, TSC11, TTR1, TYE7, UBA1, UBC15, UBC4, UBC8,
UBI4, UBP6, UCF1, UGA1, UGA11, UGA2, UGA3, UGA4, UGP1, UGT51C1, VCX1, VID27, VMA10, VMA13, VMA2, VMA4, VMA5, VMA8, VPS11, VPS13, VPS16, VPS2, VPS20, VPS21, VPS22,
VPS24, VPS27, VPS28, VPS35, VPS4, VPS53, VPS70, VRG4, VTI1, WH11, WSC4, XKS1, XOG1, XUT1, XYL2, YAK1, YBP1, YCF1, YCP4, YDC1, YHB1, YHB4, YIM1, YKE2, YMC2,
YME1, YMX6, YPT31, YPT52, YPT53, YSA1, YUH2, YWP1, ZCF11, ZCF13, ZCF15, ZCF18, ZCF19, ZCF24, ZCF25, ZCF26, ZCF28, ZCF32, ZCF38, ZCF39, ZCF4, ZCF5, ZCF6, ZCF7, ZCF9,
ZFU2, ZNC1, ZSF1, ZWF1, tR(UCU)4

RNA-seq analysis - WT vs TF Deletion (indirect evidence; PMID 39078139). Strain SC5314-del-brg1. Condition: Grown overnight in 5 mL YPD at 30 °C, then inoculated into RPMI-1640 for biofilm-like conditions (OD600 = 0.5; 37 °C, static, sealed vials, 30 h). Transcription factor gene deletion in a Δbrg1 strain. Genes positively regulated (1466):
AAT22, ABC1, ACS1, ADE13, ADE17, ADE4, ADE5,7, ADE8, ADH2, AGT1, AFT2, AGP3, AHP1, AKR1, ALD5, ALG1, ALG8, ALP1, ANP1, AOX1, APA2, APG7, APL5, APM1, APR1,
APS3, AQY1, ARA1, ARC19, ARG2, ARG3, ARG4, ARG5,6, ARG8, ARL3, ARO7, ARO80, ARP2, ARP4, ARP9, ARX1, ASF1, ASR1, ASR2, ATO5, ATS1, AVT1, BAS1, BAT22, BCY1,
BET2, BFA1, BMS1, BMT4, BRF1, BRN1, BRO1, BUD21, BUD22, BUD23, BUD6, BUR2, BZZ1, C1_00160C_A, C1_00330C_A, C1_00410C_A, C1_00470C_A, C1_00530C_A, C1_00860W_A, TRI1, C1_01040W_A, KRP1, C1_01160C_A, C1_01300W_A, C1_01340C_A,
C1_01360C_A, C1_01470W_A, C1_01610C_A, NRI2, C1_01930W_A, C1_02450C_A, C1_02490C_A, MNN44, C1_02720W_A, C1_02760W_A, C1_02850W_A, C1_02900C_A, ATG17, C1_02960C_A, C1_03040W_A, C1_03050W_A, C1_03150C_A, C1_03170C_A, C1_03180W_A, C1_03240W_A, C1_03330C_A, C1_03430W_A, C1_03510C_A, C1_03620C_A, C1_03630W_A,
C1_03790C_A, C1_03830C_A, C1_03870C_A, C1_03910C_A, NUE2, C1_04160C_A, C1_04430C_A, C1_04440W_A, C1_04510W_A, C1_04530C_A, C1_04560W_A, C1_04640W_A, C1_04710C_A, C1_04790W_A, C1_04860W_A, C1_04940C_A, C1_04990C_A, C1_05010C_A, C1_05210C_A, C1_05280W_A, C1_05360C_A, C1_05400C_A, C1_05420W_A, C1_05610W_A, C1_05650W_A,
C1_05660C_A, C1_05740C_A, RSC9, C1_05890W_A, C1_06120C_A, C1_06390W_A, C1_06420C_A, C1_06440C_A, C1_06530C_A, C1_06540C_A, C1_06590C_A, C1_06760C_A, C1_06800W_A, C1_06820W_A, C1_06910C_A, C1_07050C_A, RTT102, C1_07090C_A, C1_07440W_A, C1_07590C_A, C1_07790C_A, C1_07810C_A, C1_07950C_A, C1_07960W_A, C1_08040W_A,
SFH1, OSH2, C1_08240C_A, C1_08390C_A, C1_08470W_A, C1_08530W_A, C1_08710W_A, C1_08730W_A, C1_08760W_A, C1_08800W_A, C1_08830C_A, C1_08840W_A, C1_08860C_A, C1_08900W_A, PPR13, C1_08920W_A, C1_09000W_A, C1_09040C_A, C1_09060C_A, C1_09110W_A, C1_09280W_A, C1_09330W_A, EFR3, C1_09540W_A, C1_09570W_A,
C1_09610W_A, C1_09710C_A, C1_09910C_A, C1_09940W_A, C1_09950C_A, C1_10090C_A, C1_10140C_A, C1_10170W_A, C1_10200C_A, C1_10280C_A, C1_10320W_A, C1_10330C_A, C1_10340W_A, C1_10350C_A, C1_10410W_A, C1_10420C_A, C1_10440W_A, C1_10690W_A, C1_10880W_A, C1_10910C_A, C1_10920W_A, C1_10950C_A, C1_10970W_A, C1_11000C_A, C1_11020W_A,
C1_11050W_A, C1_11090C_A, C1_11150W_A, C1_11370C_A, C1_11560C_A, C1_11740W_A, C1_11890W_A, C1_11910W_A, C1_11920W_A, C1_11940C_A, C1_11970C_A, CWP419, C1_12350W_A, C1_12400C_A, C1_12430W_A, C1_12440W_A, C1_12470W_A, C1_12480W_A, C1_12610W_A, C1_12630C_A, C1_12670C_A, C1_12680W_A, C1_12710C_A, C1_12720C_A, C1_12750C_A,
C1_12760W_A, C1_12900W_A, C1_12920C_A, C1_13010W_A, C1_13040C_A, C1_13380W_A, C1_13560W_A, C1_13590W_A, C1_13720W_A, ATG12, C1_14030W_A, C1_14060W_A, C1_14160W_A, C1_14170W_A, C1_14270W_A, C1_14470W_A, C1_14550C_A, C1_14560C_A, C2_00180C_A, C2_00220C_A, C2_00290W_A, C2_00550W_A, C2_00620C_A, C2_00630C_A, C2_00640W_A,
C2_00730C_A, C2_00790C_A, C2_00820W_A, RSC4, C2_00840W_A, C2_00890W_A, C2_01070W_A, C2_01190C_A, C2_01220W_A, C2_01230W_A, C2_01310W_A, NRI1, ENT2, C2_01490C_A, C2_01530C_A, C2_01540W_A, C2_01740C_A, C2_01820C_A, C2_01860C_A, C2_01920C_A, C2_01930C_A, C2_02120W_A, C2_02150C_A, C2_02230C_A, C2_02270C_A,
C2_02410W_A, C2_02420C_A, VAM6, C2_02490C_A, C2_02500W_A, C2_02660W_A, C2_02700C_A, C2_02710C_A, ECS3, MUD2, C2_02800W_A, C2_02930C_A, C2_02960C_A, C2_03130W_A, C2_03150C_A, C2_03170W_A, C2_03260W_A, C2_03360W_A, C2_03450W_A, C2_03490C_A, C2_03560C_A, C2_03800C_A, C2_03830W_A, SMX2, C2_03900C_A,
C2_03910C_A, C2_03950W_A, C2_04080W_A, C2_04120C_A, C2_04130W_A, CWR1, C2_04380C_A, C2_04570W_A, C2_04700C_A, C2_04730W_A, C2_04790C_A, C2_05080C_A, C2_05160C_A, C2_05170W_A, C2_05220C_A, C2_05490W_A, C2_05530C_A, C2_05560W_A, C2_05670C_A, OSH4, C2_05750W_A, C2_05810W_A, C2_05840W_A, C2_05860C_A, C2_05910W_A,
C2_06040C_A, C2_06200C_A, C2_06230W_A, C2_06260W_A, C2_06480W_A, C2_06520C_A, C2_06530W_A, C2_06630C_A, C2_06650C_A, C2_06660W_A, C2_06770W_A, C2_06780C_A, C2_06790W_A, C2_06850W_A, C2_06890C_A, C2_06990W_A, C2_07000W_A, C2_07020C_A, C2_07040W_A, SNF12, C2_07110C_A, C2_07200W_A, C2_07240C_A, C2_07370W_A, C2_07440C_A,
C2_07510W_A, NAM8, C2_07610C_A, C2_07680W_A, C2_07760W_A, C2_07790C_A, C2_07800W_A, C2_07860W_A, C2_08160C_A, C2_08170W_A, C2_08180C_A, YCK22, C2_08530C_A, C2_08540C_A, C2_08630C_A, C2_08720W_A, C2_08850C_A, FPK1, C2_09030W_A, C2_09160W_A, C2_09180W_A, C2_09250W_A, C2_09480W_A, C2_09500W_A, C2_09510C_A,
C2_09590C_A, C2_09610W_A, C2_09660W_A, C2_09690C_A, C2_09800C_A, C2_09810C_A, C2_09820W_A, C2_09930W_A, UBP8, C2_10300C_A, C3_00100W_A, C3_00230C_A, C3_00270C_A, C3_00300W_A, C3_00380C_A, C3_00450C_A, C3_00510W_A, C3_00530C_A, C3_00570C_A, C3_00890C_A, C3_00910W_A, C3_01070C_A, C3_01090W_A, C3_01170W_A, C3_01210C_A,
C3_01220W_A, C3_01280W_A, C3_01340W_A, C3_01430W_A, C3_01510W_A, C3_01520C_A, C3_01540W_A, C3_01560W_A, C3_01570W_A, C3_01660W_A, C3_01670W_A, C3_01900C_A, C3_02020W_A, C3_02040C_A, C3_02070C_A, C3_02080W_A, C3_02120W_A, C3_02140C_A, PSP2, C3_02210C_A, C3_02340W_A, C3_02350W_A, C3_02670W_A, C3_02760C_A, WSS1,
BET5, C3_03070W_A, C3_03100C_A, C3_03110W_A, C3_03130C_A, C3_03330C_A, C3_03380W_A, C3_03410C_A, C3_03430C_A, C3_03470W_A, C3_03510C_A, C3_03560W_A, C3_03680W_A, C3_03760W_A, C3_03820C_A, C3_03840C_A, C3_04170W_A, C3_04190W_A, C3_04230W_A, C3_04450C_A, C3_04460W_A, C3_04510W_A, C3_04700W_A, C3_04790W_A, C3_04840C_A,
C3_05020W_A, C3_05060W_A, C3_05080W_A, C3_05090C_A, C3_05110W_A, C3_05140C_A, C3_05150W_A, C3_05160C_A, C3_05250C_A, C3_05300C_A, C3_05380W_A, C3_05460W_A, C3_05510W_A, C3_05840W_A, C3_05850W_A, C3_05860C_A, C3_06040W_A, C3_06050C_A, C3_06110C_A, C3_06150W_A, C3_06160C_A, C3_06170C_A, C3_06350W_A, C3_06390W_A, C3_06440W_A,
C3_06520C_A, C3_06530W_A, C3_06600C_A, C3_06680C_A, C3_06740W_A, C3_06800C_A, C3_06860C_A, C3_06970W_A, C3_06990W_A, C3_07030C_A, C3_07100C_A, C3_07170C_A, C3_07390C_A, C3_07460W_A, C3_07550C_A, C3_07650C_A, RAD4, C3_07760C_A, C3_07770C_A, C4_00320C_A, C4_00420C_A, C4_00460C_A, C4_00470C_A, C4_00500W_A, C4_00740W_A,
C4_00750C_A, C4_01020C_A, C4_01090C_A, C4_01130C_A, C4_01140C_A, C4_01460C_A, C4_01470W_A, C4_01650C_A, C4_01660W_A, TAP42, C4_01780C_A, C4_01910W_A, C4_02080W_A, C4_02090C_A, C4_02170C_A, C4_02200C_A, C4_02620C_A, C4_02680C_A, C4_02700W_A, C4_02850W_A, C4_02880C_A, C4_03000C_A, C4_03050C_A, C4_03150W_A, C4_03160C_A,
C4_03370C_A, C4_03490C_A, C4_03560W_A, C4_03580W_A, C4_03700W_A, C4_03720C_A, C4_03740W_A, C4_03750C_A, C4_03780C_A, C4_03920W_A, C4_03960W_A, C4_04010W_A, C4_04090C_A, C4_04130W_A, C4_04180C_A, C4_04250W_A, C4_04510W_A, C4_04520W_A, OMA1, C4_04560C_A, C4_04600C_A, C4_04720W_A, C4_04750W_A, C4_04810C_A, C4_04990C_A,
C4_05010W_A, C4_05160C_A, C4_05180C_A, C4_05230C_A, C4_05360C_A, C4_05390W_A, C4_05580C_A, SEG1, C4_05630W_A, C4_05650W_A, C4_05810W_A, C4_05850C_A, C4_05870C_A, C4_06040W_A, MZT1, C4_06140C_A, C4_06160W_A, C4_06170C_A, C4_06210C_A, C4_06470W_A, C4_06650W_A, C4_06670W_A, C4_06680C_A, C4_06710W_A, C4_06770W_A,
C4_06790W_A, RVB1, C4_06840W_A, MNN46, C4_07010C_A, C4_07020C_A, C4_07040W_A, C5_00090C_A, C5_00100C_A, C5_00130C_A, C5_00140C_A, C5_00260W_A, C5_00310C_A, EIP1, C5_00610C_A, C5_00750C_A, C5_00760W_A, C5_00820W_A, C5_00920W_A, SET5, PPR4, C5_01160C_A, C5_01170W_A, C5_01190W_A, C5_01200W_A,
C5_01350W_A, C5_01410C_A, C5_01420W_A, C5_01430C_A, C5_01440C_A, C5_01470C_A, C5_01530C_A, C5_01560C_A, C5_01710C_A, C5_01730W_A, C5_01870W_A, C5_01880C_A, C5_01930W_A, C5_02110W_A, C5_02210W_A, C5_02280C_A, C5_02310C_A, C5_02360C_A, BUD32, C5_02480W_A, C5_02520W_A, C5_02660C_A, C5_02730C_A, C5_02740W_A, HIR2,
C5_02820C_A, SPT8, C5_02980C_A, SNU66, C5_03100C_A, C5_03260C_A, LSM7, C5_03410C_A, C5_03440W_A, C5_03460C_A, C5_03470C_A, C5_03480C_A, C5_03490C_A, C5_03510C_A, C5_03550W_A, C5_03830C_A, C5_03840W_A, C5_03920C_A, C5_03980W_A, C5_04030W_A, C5_04290C_A, C5_04310W_A, C5_04480C_A, C5_04540C_A, C5_04610W_A,
C5_04790C_A, C5_04840C_A, C5_04860C_A, C5_04900C_A, C5_04910W_A, C5_04950C_A, C5_05000C_A, C5_05070W_A, C5_05140W_A, PSY4, C5_05340W_A, C6_00210W_A, C6_00240C_A, C6_00250W_A, C6_00430C_A, C6_00490W_A, C6_00550W_A, C6_00560W_A, C6_00900C_A, C6_01040C_A, C6_01050W_A, C6_01080C_A, C6_01200W_A, C6_01210W_A, C6_01220C_A,
C6_01300W_A, C6_01340C_A, C6_01370W_A, C6_01470W_A, C6_01620W_A, C6_01750C_A, C6_01850W_A, C6_01890C_A, C6_01920C_A, C6_01950C_A, C6_02030C_A, C6_02110W_A, C6_02150C_A, C6_02160W_A, C6_02230W_A, C6_02310W_A, C6_02370C_A, C6_02410W_A, C6_02450W_A, C6_02470W_A, C6_02530C_A, C6_02580W_A, VPS9, C6_02640C_A, C6_02690C_A,
C6_02720C_A, C6_02760W_A, C6_02940C_A, C6_02950C_A, C6_02970C_A, C6_03050C_A, C6_03210C_A, C6_03220W_A, C6_03320W_A, C6_03330C_A, C6_03390W_A, C6_03440W_A, CCZ1, C6_03590C_A, C6_03600C_A, C6_03620C_A, C6_03730C_A, C6_04060W_A, C6_04070C_A, C6_04080W_A, C6_04190C_A, C7_00160C_A, C7_00250C_A, C7_00270W_A, C7_00300W_A,
C7_00580C_A, C7_00590W_A, C7_00790W_A, C7_00850W_A, C7_01030C_A, C7_01040C_A, C7_01210C_A, C7_01270C_A, C7_01280C_A, C7_01320W_A, C7_01430C_A, C7_01480W_A, C7_01490W_A, COE2, C7_01660C_A, C7_01740C_A, MCP1, C7_01930C_A, C7_01960W_A, C7_02080W_A, C7_02120C_A, C7_02170C_A, C7_02340C_A, C7_02460C_A, C7_02470C_A,
C7_02520W_A, C7_02530C_A, C7_02550C_A, C7_02660C_A, C7_02960C_A, C7_03030W_A, C7_03260C_A, C7_03310W_A, C7_03370C_A, C7_03400C_A, C7_03460W_A, C7_03560W_A, C7_03590C_A, SDD3, C7_03620C_A, C7_03640C_A, C7_03650W_A, C7_03680W_A, C7_03820C_A, C7_03830C_A, C7_03840W_A, C7_03850W_A, C7_03880C_A, SSQ1, C7_04090C_A,
C7_04200C_A, C7_04240C_A, C7_04260W_A, C7_04280C_A, SYF2, CAG1, CAK1, CAN1, CAT1, CCR4, CCT3, CDC19, CDC43, CDC68, CDC73, CDH1, CFL1, CFL2, CGT1, CHR1, CIC1, CIS2, CKA2, CLB2, CNS1,
COG4, COI1, COQ3, CPA1, CPA2, CPP1, CPY1, CRN1, NGS1, CR_00220W_A, CR_00350W_A, CR_00460C_A, CR_00470W_A, CR_00490W_A, CR_00660W_A, CR_00690C_A, CR_00840C_A, CR_00880W_A, CR_00910W_A, CR_01020C_A, CR_01070W_A, CR_01260W_A, CR_01320C_A, CR_01340W_A, CR_01410C_A,
CR_01550C_A, CR_01720W_A, CR_01770C_A, CR_01780W_A, CR_01810C_A, CR_01820W_A, CR_02030C_A, CR_02380C_A, CR_02390W_A, CR_02410W_A, CR_02420W_A, CR_02550C_A, NUE1, CR_02610C_A, CR_02630C_A, CR_02700W_A, CR_02770C_A, CR_02880W_A, CR_02940C_A, CR_03000C_A, CR_03080C_A, CR_03110W_A, CR_03180W_A, CR_03200C_A, CR_03340C_A,
CR_03350C_A, CR_03360W_A, CR_03460W_A, CR_03530W_A, CR_03590C_A, CR_03640C_A, CR_03660C_A, CR_03760W_A, TAF12L, CR_03930C_A, CR_03940W_A, CR_03950W_A, CR_04020C_A, CR_04110W_A, CR_04150W_A, CR_04170W_A, CR_04300W_A, CR_04310C_A, CR_04330W_A, CR_04390C_A, CR_04410W_A, CR_04450C_A, CR_04560C_A, CR_04750W_A, CR_04760C_A,
CR_04880W_A, CR_04920W_A, CR_05010W_A, CR_05460W_A, CR_05500C_A, CR_05700C_A, CR_05750W_A, VPS75, CR_05900W_A, CR_05960W_A, CR_05980W_A, CR_06010W_A, CR_06030C_A, CR_06250W_A, CR_06260W_A, CR_06450W_A, CR_06620W_A, CR_06680C_A, CR_06690C_A, CR_06820W_A, CR_06840W_A, CR_06930W_A, ORC5, CR_06970C_A, CR_07030C_A,
CR_07200W_A, CR_07310W_A, CR_07320C_A, CR_07340C_A, CR_07350W_A, SMB1, CR_07660C_A, CR_07670W_A, DBP6, CR_08170C_A, CR_08190W_A, CR_08290W_A, CR_08500W_A, CR_08520C_A, CR_08590W_A, CR_08620C_A, CR_08830W_A, CR_08900C_A, CR_08920W_A, CR_08980C_A, CR_09140C_A, CR_09150W_A, CR_09230C_A, CR_09310W_A, CR_09350C_A,
CR_09390C_A, CR_09490W_A, CR_09620C_A, CR_09740W_A, CR_09800C_A, CR_10120C_A, CR_10190C_A, PPP1, CR_10410C_A, CR_10470C_A, VPS3, CSA1, CSI2, CSP37, CWH8, CWT1, CYP1, DAC1, DAD3, DAK2, DAL52, DAL81, DAO2, DAP2, DBP3,
DBP5, DBP7, DBP8, DCR1, DCW1, DDR48, DHH1, DIM1, DIP2, DNM1, DOT5, DRS1, EAF3, EAF7, EBP7, ECM1, ECM15, ECM25, ECM3, ECM4, EDC3, ELA1, EMP70, ENG1, ENO1,
ENP1, ENP2, ERB1, ERD1, ERF1, EXM2, EXO84, FAA2-1, FAD2, FAV3, FCA1, FCY24, FDH1, FET31, FGR10, FGR15, FGR17, FGR50, FLU1, FMO1, FMP45, FOL1, FOX2, FOX3, FPG1,
FRE10, FRP2, FUN12, FUR1, FUR4, FYV5, GAP5, GAR1, GCA2, GCD1, GCD2, GCN3, GCN5, GDH3, GEA2, GIR2, GIS2, GLC3, GLC7, GLE1, GLE2, GLO1, GLR1, GLX3, GND1,
GNP3, GOA1, GPD1, GPD2, GPM1, GPT1, GPX1, GRF10, GSG1, GSL1, GSP1, GST2, GTR1, GUP1, GVP36, GYP8, GZF3, HAP5, HAS1, HAT1, HBR3, HCA4, HEM14, HEM15, HEM3,
HEX1, HGT16, HGT19, HGT5, HLJ1, HNM4, HOS1, HPC2, HPD1, HRK1, HRT1, HSP12, HSX11, HUT1, HYM1, HYR3, IFA21, IFD6, IFI3, IFM1, ILV6, IML1, IMP2, IMP4, ISC1,
IST1, ISY1, JIP5, KAR3, KAR5, KAR9, KCH1, KIS2, KRE30, KRE6, KRR1, KSR1, KTI11, KTI12, KTR2, KTR4, LAP4, LAS1, LAT1, LCB4, LEA1, LEM3, LEU1, LEU3, LIP2,
LIP8, LRO1, LTP1, LTV1, LYP1, LYS14, LYS142, LYS5, MAD2, MAK16, MAK5, MAM33, MAS2, MBP1, MCR1, MSC7, MDL1, MDL2, MED11, MED15, MED16, MED17, MED18, MED22, MED7,
MED8, MEF2, MEP1, MEP2, MET18, MET3, MEX67, MIA40, MID1, MLH3, MNN11, MNN13, MNN22, MNN26, MNN45, MNN9, MNR2, MNT4, MP65, MRE11, MRF1, MRP2, MRP7, MRPL3, MRPL33,
MRPS9, MRS2, MRS4, MRS7, MRT4, MSF1, MSH3, MSK1, MSM1, MSS11, MSS116, MSU1, MTG2, MTR10, MTR2, MUB1, MUP1, NAG3, NAM2, NAN1, NAT5, NCS2, NGG1, NHP2, NIP7,
NMD3, NMD5, NOC2, NOC4, NOG1, NOG2, NOP13, NOP15, NOP4, NOP5, NOP6, NOT3, NPL4, NSA1, NSA2, NSP1, NTG1, NUP159, NUP49, NUP60, NUP82, NUP84, NUP85, OAC1, OBPA,
OBPALPHA, OCA1, OFD1, OP4, OPI3, OPT1, OPT7, ORC3, OXR1, PAD1, PAM18, PAN3, PAP1, PAPALPHA, PBP2, PDA1, PDB1, PDC2, PDR16, PEL1, PEP3, PEP7, PET127, PEX1, PEX17,
PEX2, PEX6, PGA17, PGA22, PGA25, PGI1, PHM5, PHO88, PIKALPHA, PIL1, PKC1, PKH2, PKH3, PLB4.5, PNC1, POP2, POS5, POT1, POT1-2, POX1-3, PPG1, PRC2, PRE2, PRE6, PRE9,
PRN4, PRP3, PRP39, PRP45, PRS1, PSD2, PSF1, PST2, PTC1, PTC2, PTC6, PTH1, PTK2, PUP3, PUS7, PWP1, PXP2, PZF1, QDR1, RAD14, RAD2, RAD23, RAD7, RAM1, RAM2,
RAT1, RBE1, RBK1, RCL1, REI1, REX2, RFC1, RGD1, RGS2, RHB1, RHD1, RHR2, RIC1, RIM2, RIM20, RIT1, RIX7, RLP24, RME1, RMS1, RNA1, RNH35, ROD1, RPA34, RPB7,
RPC31, RPC40, RPC53, RPD31, RPF2, RPL27A, RPL39, RPL7, RPL82, RPN1, RPN2, RPN8, RPO26, RPP1, RPS15, RPS30, RPT4, RPT6, RRN3, RRP15, RRP42, RRP8, RRP9, RSM22, RTA3,
RTF1, RTT101, RXT3, SAC1, SAC6, SAM37, SAM51, SAP1, SAP3, SAP30, SAP99, SAS10, SAS3, SCT2, SDA1, SDC1, SEC13, SEC20, SEC72, SEC8, SEF2, SEH1, SEN2, SET2, SGD1,
SGE1, SHE9, SHY1, SIM1, SIN3, SIT4, SIW14, SKI2, SKN2, SKO1, SLA2, SLF1, SLP2, SLU7, SMP3, SNF5, SNO1, SNP3, SNU114, SOL3, SOU1, SPA2, SPB4, SPE1, SPO11,
SPO7, SPP1, SPT10, SPT20, SPT6, SRP101, SRP40, SRP54, SSA2, SSF1, STE18, STE24, STP1, STV1, SUT1, SUV3, SWC4, SWI1, TAC1, TAF4, TAF60, TBF1, TCP1, TFA1, TFS1,
THI13, THI4, THI6, TIF5, TIM23, TIM44, TIM54, TIP1, TIP20, TIP41, TKL1, TNA1, TOM6, TOP1, TPK2, TPO2, TPO5, TRP1, TRP99, TRX2, TRY2, TYS1, UBA2, UGA2, ULP1,
ULP3, UME1, UME7, URA3, URE2, USO5, UTP15, UTP18, UTP21, UTP5, UTP8, UTP9, VAM3, VID27, VMA13, VMA22, VMA5, VPS16, VPS2, VPS22, VPS23, VPS33, VPS35, VPS36, VPS4,
VPS53, VPS70, VRP1, WH11, WOR2, YBN5, YCP4, YDC1, YSA1, YVH1, ZCF11, ZCF18, ZCF28, ZCF38, ZCF5, tE(UUC)1

RNA-seq analysis - WT vs TF Deletion (indirect evidence; PMID 39078139). Strain SC5314. Condition: Grown overnight in 5 mL YPD at 30 °C, then inoculated into RPMI-1640 for biofilm-like conditions (OD600 = 0.5; 37 °C, static, sealed vials, 30 h). Transcription factor gene deletion. Genes positively regulated (172):
ANP1, APG7, APL2, ARO10, ASR1, C1_00420W_A, C1_01160C_A, C1_02430C_A, C1_02450C_A, C1_03690W_A, C1_04040C_A, C1_04510W_A, C1_04710C_A, C1_04910C_A, C1_04980C_A, C1_06430C_A, C1_07010W_A, C1_07690C_A, C1_08440C_A, C1_08690W_A, C1_08860C_A, C1_09070W_A, C1_09840C_A, C1_09930W_A, C1_10360C_A,
C1_11880W_A, C1_11910W_A, C1_12280C_A, C1_12580W_A, C1_12680W_A, C1_12690C_A, C1_13390W_A, C1_13560W_A, C2_01190C_A, C2_01230W_A, RPN9, C2_01910W_A, C2_02120W_A, ECS3, C2_03550C_A, C2_04100W_A, C2_04700C_A, C2_05400W_A, C2_05670C_A, C2_05710C_A, C2_05840W_A, C2_06530W_A, C2_06750C_A, C2_06760C_A, C2_07000W_A,
C2_07080C_A, C2_07270W_A, C2_08530C_A, C3_00510W_A, C3_01070C_A, C3_01100W_A, C3_01120W_A, C3_01440C_A, C3_01660W_A, C3_02190C_A, C3_03100C_A, C3_03570C_A, SNU13, C3_04510W_A, C3_05120C_A, C3_05840W_A, C3_05850W_A, C3_05900W_A, C3_06040W_A, C3_07140C_A, C3_07460W_A, C4_00500W_A, C4_00530C_A, C4_02770C_A, C4_03040W_A,
C4_03500C_A, C4_03740W_A, C4_04300C_A, C4_05820W_A, C5_00230C_A, C5_00610C_A, C5_02730C_A, SPT8, C5_02980C_A, C5_03920C_A, C5_04120C_A, C5_04410C_A, C5_04690C_A, C6_00310W_A, C6_01940W_A, C6_02150C_A, C6_02230W_A, C6_02690C_A, C6_02720C_A, C6_03530C_A, C7_00810W_A, C7_02090C_A, C7_02460C_A, CKA2, CKB2,
CR_00500C_A, CR_02780W_A, CR_02880W_A, CR_03660C_A, CR_03960C_A, CR_04370W_A, CR_07020W_A, DAC1, DAL5, DAL9, ECM331, ENP1, ENP2, FEN1, GAP1, GCD2, GCN20, GLG2, GOR1, GRX1, HCA4, HEM15, HEM3, HIS1, HMI1,
HOF1, HST3, HYR3, ISY1, LAS1, LKH1, MED4, MET3, MNN11, MPS1, MRPL3, MST1, MUP1, NMD3, NOG2, NUP60, PCT1, PEL1, PGA27, PGA54, PLC1, PPG1, PRS1, PSF1, PTC2,
RBR3, RME1, RPC40, RPL39, RPP1A, RRN11, RRP8, RRP9, RVS167, SAP3, SCP1, SEC34, SEN15, SFT1, SFT2, SIM1, STP1, THI6, TRM1, VPS20, VPS4, YPT72
